Organism: Homo sapiens
Source: iPTMnet

Substrates (phosphorylation sites) (1):
- CTNNB1 (catenin beta 1): S33 (PRO); S37 (PRO); S45 (PRO); T41 (PRO); PMID 11955436, 12000790, 16199882

Enzyme: PR:P48729
